Pathway figure: This schematic illustrates the role of Wnt/Beta-catenin signaling in tumor immune evasion and potential therapeutic strategies targeting this pathway
Paper: Wnt signaling in cancer: from biomarkers to targeted therapies and clinical translation. Muhammad Tufail, et al. Mol Cancer. 2025;24(NA). PMC11963613, F4
Candidate Homo sapiens genes, from OCR of the figure and alias matching: APC, CTNNB1, LAG3, TIGIT, CD47, BTLA

Caption: This schematic illustrates the role of Wnt/β-catenin signaling in tumor immune evasion and potential therapeutic strategies targeting this pathway. Wnt ligands bind to Frizzled receptors and LRP5/6 co-receptors, preventing the degradation of β-catenin by the destruction complex (Axin, APC, and GSK-3β). Stabilized β-catenin translocates to the nucleus, where it interacts with TCF/LEF transcription factors to drive the expression of immune evasion genes, leading to reduced antigen presentation, increased Tregs, MDSCs, and TAMs, while suppressing CTLs. Therapeutic approaches targeting this pathway include porcupine inhibitors, Wnt ligand and Frizzled receptor inhibitors, and small molecule inhibitors. Additionally, combination strategies with immune checkpoint inhibitors and CAR-T/NK cell therapies offer promising avenues for restoring anti-tumor immunity
